Curated chemical-gene interactions, Comparative Toxicogenomics Database
Organism: Homo sapiens

The compound results in decreased expression of protein:
- BCL2, FTH1, GPX4, SLC7A11 (PMID 39197811)
- HMGCR, LDLR, SCD (PMID 27447558)

The compound results in increased expression of mRNA:
- TNFSF15, VCAM1 (PMID 19426978)
- CXCL8 (PMID 16142584)
- IL1B (PMID 11851725)
- NOS2 (PMID 12085989)

The compound results in decreased expression of mRNA:
- ADIPOR1 (PMID 16023994)
- FADS1 (PMID 17655842)
- LPL (PMID 8567968)
- NOS3 (PMID 19426978)

The compound results in increased expression of protein:
- BAX, LAMP1, NCOA4, TP53 (PMID 39197811)

The compound results in increased activity of protein:
- CASP3 (PMID 25845326)
- NR1H3 (PMID 27052460)
- NR5A1 (PMID 9144161)

The compound results in increased secretion of protein:
- IL1B, IL6 (PMID 11851725)
- CXCL8 (PMID 16142584)

The compound results in decreased activity of protein:
- HMGCR (PMID 18024962)
- LPL (PMID 8567968)
- SREBF2 (PMID 17052361)

The compound binds to protein:
- RORA (PMID 31195007)
- RORC (PMID 22659100)

The compound results in decreased phosphorylation of protein:
- AKT1 (PMID 39197811)

The compound metabolite results in decreased activity of protein:
- HMGCR (PMID 9059514)

The compound results in increased lipidation of protein:
- MAP1LC3B (PMID 39197811)

The compound results in increased stability of protein:
- MARCHF6 (PMID 30545937)

The compound results in increased cleavage of protein:
- PARP1 (PMID 39197811)

Interactions in context:
- [the compound binds to and results in increased activity of NR1H3 protein] which results in increased expression of ABCA1 mRNA (PMID 12595494)
- [the compound co-treated with Alitretinoin] results in increased expression of ABCA1 protein (PMID 16023994)
- [9-deoxy-delta-9-prostaglandin D2 binds to and results in increased activity of PPARG protein] promotes the reaction [[the compound binds to and results in increased activity of NR1H3 protein] which results in increased expression of ABCA1 mRNA] (PMID 12595494)
- [Bezafibrate binds to and results in increased activity of PPARA protein] promotes the reaction [[the compound binds to and results in increased activity of NR1H3 protein] which results in increased expression of ABCA1 mRNA] (PMID 12595494)
- [the compound co-treated with Alitretinoin] results in decreased expression of ADIPOR1 mRNA (PMID 16023994)
- 6-hydroxy-2,5,7,8-tetramethylchroman-2-carboxylic acid inhibits the reaction [the compound results in increased activity of CASP3 protein] (PMID 25845326)
- Acetylcysteine inhibits the reaction [the compound results in increased activity of CASP3 protein] (PMID 25845326)
- BAY 11-7085 inhibits the reaction [the compound results in increased activity of CASP3 protein] (PMID 25845326)
- quercetin 3-O-beta-(2''-galloyl)-rhamnopyranoside inhibits the reaction [the compound results in increased activity of CASP3 protein] (PMID 25845326)
- [CYP27A1 protein results in increased metabolism of Cholesterol] which results in increased chemical synthesis of the compound (PMID 8078928)
- CYP7A1 protein results in increased metabolism of the compound (PMID 10882719)
- the compound binds to and results in decreased activity of ESR1 protein (PMID 17873880)
- the compound inhibits the reaction [Estradiol results in increased activity of ESR1 protein] (PMID 17873880)
- the compound binds to and results in decreased activity of ESR2 protein (PMID 17873880)
- the compound inhibits the reaction [Estradiol results in increased activity of ESR2 protein] (PMID 17873880)
- the compound inhibits the reaction [beta-hydroxy simvastatin acid results in increased expression of FADS1 mRNA] (PMID 17655842)
- [the compound co-treated with Cholesterol] results in decreased activity of HMGCR protein (PMID 12477733)
- [the compound co-treated with Mevalonic Acid] results in increased ubiquitination of HMGCR protein (PMID 21944868)
- Dehydroepiandrosterone inhibits the reaction [the compound results in decreased activity of HMGCR protein] (PMID 9059514)
- LDLR gene mutant form promotes the reaction [[the compound co-treated with Cholesterol] results in decreased activity of HMGCR protein] (PMID 12477733)
- Pregnenolone inhibits the reaction [the compound results in decreased activity of HMGCR protein] (PMID 9059514)
- the compound promotes the reaction [Lipopolysaccharides results in increased secretion of IL1B protein] (PMID 11851725)
- the compound inhibits the reaction [Lipopolysaccharides results in increased secretion of IL6 protein] (PMID 11851725)
- the compound inhibits the reaction [[Resveratrol results in increased activity of and results in increased cleavage of SREBF2 protein] which results in increased expression of LDLR mRNA] (PMID 22153697)
- the compound inhibits the reaction [Resveratrol results in increased expression of LDLR mRNA] (PMID 22153697)
- LDLR gene mutant form results in increased susceptibility to [the compound co-treated with Cholesterol] (PMID 12477733)
- [the compound binds to and results in increased activity of NR1H3 protein] which results in increased transport of Cholesterol (PMID 12595494)
- [9-deoxy-delta-9-prostaglandin D2 binds to and results in increased activity of PPARG protein] promotes the reaction [[the compound binds to and results in increased activity of NR1H3 protein] which results in increased transport of Cholesterol] (PMID 12595494)
- [Bezafibrate binds to and results in increased activity of PPARA protein] promotes the reaction [[the compound binds to and results in increased activity of NR1H3 protein] which results in increased transport of Cholesterol] (PMID 12595494)
- SULT2B1 protein inhibits the reaction [the compound results in increased activity of NR1H3 protein] (PMID 27052460)
- the compound promotes the reaction [NR5A1 protein results in increased expression of STAR protein] (PMID 9804848)
- bisphenol A analog inhibits the reaction [the compound binds to RORC protein] (PMID 22659100)
- T0901317 inhibits the reaction [the compound binds to RORC protein] (PMID 22659100)
- [the compound co-treated with Cholesterol] results in decreased cleavage of SREBF1 protein (PMID 27324795)
- [the compound co-treated with Cholesterol] results in decreased cleavage of SREBF2 protein (PMID 27324795)
- the compound inhibits the reaction [Resveratrol results in increased activity of and results in increased cleavage of SREBF2 protein] (PMID 22153697)
- the compound inhibits the reaction [Resveratrol results in increased expression of SREBF2 protein modified form] (PMID 22153697)
- Clozapine inhibits the reaction [the compound results in decreased activity of SREBF2 protein] (PMID 17052361)

Effects on cell and tissue processes:
- the compound results in increased apoptotic process, in Muscle, Smooth, Vascular, Cells, Cultured (PMID 20598228)
- the compound results in increased apoptotic process, in Trophoblasts, Cell Line, Transformed (PMID 39197811)
- Acetylcysteine inhibits the reaction [the compound results in increased apoptotic process], in Trophoblasts, Cell Line, Transformed (PMID 39197811)
- benzyloxycarbonylvalyl-alanyl-aspartyl fluoromethyl ketone inhibits the reaction [the compound results in increased apoptotic process], in Trophoblasts, Cell Line, Transformed (PMID 39197811)
- ferrostatin-1 inhibits the reaction [the compound results in increased apoptotic process], in Trophoblasts, Cell Line, Transformed (PMID 39197811)
- [the compound results in increased autophagosome-lysosome fusion] which results in increased autolysosome, in Trophoblasts, Cell Line, Transformed (PMID 39197811)
- benzyloxycarbonylvalyl-alanyl-aspartyl fluoromethyl ketone inhibits the reaction [[the compound results in increased autophagosome-lysosome fusion] which results in increased autolysosome], in Trophoblasts, Cell Line, Transformed (PMID 39197811)
- ferrostatin-1 inhibits the reaction [[the compound results in increased autophagosome-lysosome fusion] which results in increased autolysosome], in Trophoblasts, Cell Line, Transformed (PMID 39197811)
- the compound results in increased autophagosome-lysosome fusion, in Trophoblasts, Cell Line, Transformed (PMID 39197811)
- the compound results in decreased canonical glycolysis, in Trophoblasts, Cell Line, Transformed, Mitochondria (PMID 39197811)
- the compound promotes the reaction [Gefitinib results in increased cell death], in A549 Cells (PMID 27447558)
- the compound promotes the reaction [Gefitinib results in increased cell death], in Lung, Cell Line, Tumor (PMID 27447558)
- the compound results in increased cell death, in Bone Marrow, Cell Line, Tumor (PMID 25845326)
- the compound results in increased cell death, in Lung, Cell Line, Tumor (PMID 27447558)
- [the compound results in increased susceptibility to Gefitinib] which results in increased cell death, in A549 Cells (PMID 27447558)
- Gefitinib promotes the reaction [the compound results in increased cell death], in Lung, Cell Line, Tumor (PMID 27447558)
- quercetin 3-O-beta-(2''-galloyl)-rhamnopyranoside inhibits the reaction [the compound results in increased cell death], in Bone Marrow, Cell Line, Tumor (PMID 25845326)
- the compound results in decreased cell population proliferation, in HL-60 Cells (PMID 10733934)
- the compound results in decreased cell population proliferation, in Trophoblasts, Cell Line, Transformed (PMID 39197811)
- the compound results in decreased cell-substrate adhesion, in Trophoblasts, Cell Line, Transformed (PMID 39197811)
- the compound affects cellular iron ion homeostasis, in Trophoblasts, Cell Line, Transformed (PMID 39197811)
- [the compound affects cellular iron ion homeostasis] which results in increased abundance of Iron, in Trophoblasts, Cell Line, Transformed, Intracellular Space (PMID 39197811)
- benzyloxycarbonylvalyl-alanyl-aspartyl fluoromethyl ketone inhibits the reaction [[the compound affects cellular iron ion homeostasis] which results in increased abundance of Iron], in Trophoblasts, Cell Line, Transformed, Intracellular Space (PMID 39197811)
- ferrostatin-1 inhibits the reaction [[the compound affects cellular iron ion homeostasis] which results in increased abundance of Iron], in Trophoblasts, Cell Line, Transformed, Intracellular Space (PMID 39197811)
- the compound results in decreased cellular metabolic process, in Trophoblasts, Cell Line, Transformed (PMID 39197811)
- Acetylcysteine inhibits the reaction [the compound results in decreased cellular metabolic process], in Trophoblasts, Cell Line, Transformed (PMID 39197811)
- Acetylcysteine inhibits the reaction [bafilomycin A1 promotes the reaction [the compound results in decreased cellular metabolic process]], in Trophoblasts, Cell Line, Transformed (PMID 39197811)
- bafilomycin A1 promotes the reaction [the compound results in decreased cellular metabolic process], in Trophoblasts, Cell Line, Transformed (PMID 39197811)
- benzyloxycarbonylvalyl-alanyl-aspartyl fluoromethyl ketone inhibits the reaction [the compound results in decreased cellular metabolic process], in Trophoblasts, Cell Line, Transformed (PMID 39197811)
- ferrostatin-1 inhibits the reaction [the compound results in decreased cellular metabolic process], in Trophoblasts, Cell Line, Transformed (PMID 39197811)
- the compound results in decreased cellular respiration, in Trophoblasts, Cell Line, Transformed, Mitochondria (PMID 39197811)
- the compound results in increased cysteine-type peptidase activity, in Trophoblasts, Cell Line, Transformed (PMID 39197811)
- the compound results in increased detection of oxidative stress, in Trophoblasts, Cell Line, Transformed (PMID 39197811)
- [the compound results in increased detection of oxidative stress] which affects regulation of mitochondrial membrane potential, in Trophoblasts, Cell Line, Transformed, Mitochondria (PMID 39197811)
- [the compound results in increased detection of oxidative stress] which results in decreased abundance of Glutathione, in Trophoblasts, Cell Line, Transformed (PMID 39197811)
- [the compound results in increased detection of oxidative stress] which results in increased abundance of 5-(6'-triphenylphosphoniumhexyl)-5,6-dihydro-6-phenyl-3,8-phenanthridinediammine, in Trophoblasts, Cell Line, Transformed, Mitochondria (PMID 39197811)
- [the compound results in increased detection of oxidative stress] which results in increased abundance of Malondialdehyde, in Trophoblasts, Cell Line, Transformed (PMID 39197811)
- [the compound results in increased detection of oxidative stress] which results in increased abundance of Reactive Oxygen Species, in Trophoblasts, Cell Line, Transformed, Mitochondria (PMID 39197811)
- Acetylcysteine inhibits the reaction [[the compound results in increased detection of oxidative stress] which results in increased abundance of 5-(6'-triphenylphosphoniumhexyl)-5,6-dihydro-6-phenyl-3,8-phenanthridinediammine], in Trophoblasts, Cell Line, Transformed, Mitochondria (PMID 39197811)
- benzyloxycarbonylvalyl-alanyl-aspartyl fluoromethyl ketone inhibits the reaction [[the compound results in increased detection of oxidative stress] which affects regulation of mitochondrial membrane potential], in Trophoblasts, Cell Line, Transformed, Mitochondria (PMID 39197811)
- benzyloxycarbonylvalyl-alanyl-aspartyl fluoromethyl ketone inhibits the reaction [[the compound results in increased detection of oxidative stress] which results in increased abundance of 5-(6'-triphenylphosphoniumhexyl)-5,6-dihydro-6-phenyl-3,8-phenanthridinediammine], in Trophoblasts, Cell Line, Transformed, Mitochondria (PMID 39197811)
- ferrostatin-1 inhibits the reaction [[the compound results in increased detection of oxidative stress] which affects regulation of mitochondrial membrane potential], in Trophoblasts, Cell Line, Transformed, Mitochondria (PMID 39197811)
- ferrostatin-1 inhibits the reaction [[the compound results in increased detection of oxidative stress] which results in increased abundance of 5-(6'-triphenylphosphoniumhexyl)-5,6-dihydro-6-phenyl-3,8-phenanthridinediammine], in Trophoblasts, Cell Line, Transformed, Mitochondria (PMID 39197811)
- the compound results in decreased lipid biosynthetic process, in A549 Cells (PMID 27447558)
- the compound results in increased lipid oxidation, in Trophoblasts, Cell Line, Transformed (PMID 39197811)
- [the compound results in increased lipid oxidation] which results in increased abundance of Lipid Peroxides, in Trophoblasts, Cell Line, Transformed (PMID 39197811)
- benzyloxycarbonylvalyl-alanyl-aspartyl fluoromethyl ketone inhibits the reaction [[the compound results in increased lipid oxidation] which results in increased abundance of Lipid Peroxides], in Trophoblasts, Cell Line, Transformed (PMID 39197811)
- ferrostatin-1 inhibits the reaction [[the compound results in increased lipid oxidation] which results in increased abundance of Lipid Peroxides], in Trophoblasts, Cell Line, Transformed (PMID 39197811)

Compound: 25-hydroxycholesterol (MeSH C007997)
